MNXR194158: reaction in the MetaNetX namespace

Reaction: diphosphate + D-tryptophan + H(+) + AMP = ATP + L-tryptophan + H2O
Mass and charge balanced.

The same reaction in each source database:
- Rhea 63892: L-tryptophan + ATP + H2O = D-tryptophan + AMP + diphosphate + H(+)
